MNXR159028: Beta-ketoacyl CoA thiolase (12:2 3-oxo-(6Z,9Z))

Reaction: 3-oxo-(6Z,9Z)-dodecadienoyl-CoA + CoA = (4Z,7Z)-decadienoyl-CoA + acetyl-CoA
Not balanced or not checked.
Compounds:
- 3-oxo-(6Z,9Z)-dodecadienoyl-CoA (MNXM1091861; biggM:3od69coa)
- CoA (MNXM727276; chebi:57287), C21H32N7O16P3S, charge -4, SMILES CC(C)(COP(=O)([O-])OP(=O)([O-])OC[C@H]1O[C@@H](N2C=NC3=C2N=CN=C3N)[C@H](O)[C@@H]1OP(=O)([O-])[O-])[C@@H](O)C(=O)NCCC(=O)NCCS
- (4Z,7Z)-decadienoyl-CoA (MNXM1092799; biggM:dc47coa)
- acetyl-CoA (MNXM1104266; chebi:57288), C23H34N7O17P3S, charge -4, SMILES CC(=O)SCCNC(=O)CCNC(=O)[C@H](O)C(C)(C)COP(=O)([O-])OP(=O)([O-])OC[C@H]1O[C@@H](N2C=NC3=C2N=CN=C3N)[C@H](O)[C@@H]1OP(=O)([O-])[O-]

The same reaction in each source database:
- BiGG KAT122_3OXO6Z9Z_m (Beta-ketoacyl CoA thiolase (12:2 3-oxo-(6Z,9Z))): Acetyl-CoA + (4Z,7Z)-decadienoyl-CoA = Coenzyme A + 3-oxo-(6Z,9Z)-dodecadienoyl-CoA
- BiGG KAT122_3OXO6Z9Z_x (Beta-ketoacyl CoA thiolase (12:2 3-oxo-(6Z,9Z))): Acetyl-CoA + (4Z,7Z)-decadienoyl-CoA = Coenzyme A + 3-oxo-(6Z,9Z)-dodecadienoyl-CoA
